# AT2G22890, Kua-ubiquitin conjugating enzyme hybrid localisation domain-containing protein (Arabidopsis thaliana)

Lipid-related gene in the LIPID MAPS Proteome Database (LMP010216). Gene ID 816820. UniProt O81006.

Synonyms: T20K9.10; T20K9_10
Alternate names: Kua-ubiquitin conjugating enzyme hybrid localisation domain-containing protein
EC Number: 1.14.19.-
Function: Fatty acid desaturase involved in the production of chloroplast-specific phosphatidylglycerol molecular species. Catalyzes the formation of a trans double bond introduced close to the carboxyl group of palmitic acid, which is specifically esterified to the sn-2 glyceryl carbon of phosphatidylglycerol (By similarity). {ECO:0000250}.
Pathway: Lipid metabolism; fatty acid metabolism.
Similarity: Belongs to the fatty acid desaturase family. {ECO:0000305}.
Subcellular Location: Plastid, chloroplast membrane {ECO:0000250}; Multi-pass membrane protein {ECO:0000250}.
GO function: oxidoreductase activity (IEA)
GO process: fatty acid metabolic process (IEA)
GO component: chloroplast (IEA); integral component of membrane (IEA)
Domains: B-domain containing protein Kua